# (3R)-3-methyl-L-phenylalanyl-[peptidyl carrier-protein]:(sulfonamide-N)(L-isoleucyl)altemicidin O-(3R)-3-methyl-L-phenylalanyl-transferase
KEGG reaction R13433

[Equation]
(3R)-3-Methyl-L-phenylalanyl-[peptidyl carrier-protein] + (Sulfonamide-N)(L-isoleucyl)altemicidin <=> Peptidyl-carrier protein + SB-203208

[Compounds]
* Peptidyl-carrier protein (C21097, HSR)
* (3R)-3-Methyl-L-phenylalanyl-[peptidyl carrier-protein] (C22994)
* (Sulfonamide-N)(L-isoleucyl)altemicidin (C22995, C19H31N5O8S)
* SB-203208 (C22996)

[Enzymes]
* (sulfonamide-N)(L-isoleucyl)altemicidin (3R)-3-methyl-L-phenylalanyltransferase (EC 2.3.2.38)
